Design and steps of the epidemiologic analyses
Changes in DNA Methylation from Age 18 to Pregnancy in Type 1, 2, and 17 T Helper and Regulatory T-Cells Pathway Genes. Sabrina Iqbal, et al. Int J Mol Sci. 2018 Feb;19(2):477. PMC5855699, F1

Design and steps of the epidemiologic analyses. Step 1 provides information on changes for 348 specific CpGs found in Th1, Th2, Th17, and Treg immune genes described in . In Step 1 we checked each CpG of different genes individually. In Step 2, we tested whether the 348 CpGs of genes involved in T cell pathways changed more frequently from prepregnancy to early or late pregnancy than randomly selected CpGs from non-T cell-pathways. The two comparison groups of CpGs included first, 10 subsets of randomly selected CpGs from all other non-T cell-pathways CpGs, and second, 10 subsets of randomly selected CpGs from other CD4+-genes (immune-related genes) [].
